Organism: Homo sapiens
EC: 2.7.11.1
Location: Cytoplasm; Golgi apparatus membrane; Peripheral membrane protein; Peripheral membrane protein; Basolateral cell membrane
General function: Involved in small GTPase regulator activity
Specific function: Enhances MAP3K1 oligomerization, which may relieve amino-terminal mediated MAP3K1 autoinhibition and lead to activation following autophosphorylation. May play a role in the regulation of vesicle targeting or fusion
Domains: Pkinase (PF00069), CNH (PF00780)

## Associated metabolites
Magnesium; Adenosine triphosphate; ADP

## Gene Ontology
Function: binding; catalytic activity; transferase activity; transferase activity, transferring phosphorus-containing groups; kinase activity; nucleoside binding; purine nucleoside binding; adenyl nucleotide binding; adenyl ribonucleotide binding; atp binding; enzyme regulator activity; protein kinase activity; protein serine/threonine kinase activity; nucleoside-triphosphatase regulator activity; gtpase regulator activity; small gtpase regulator activity
Process: metabolic process; cellular metabolic process; phosphorus metabolic process; phosphate metabolic process; phosphorylation; protein amino acid phosphorylation

## References
PMID 18669648, PMID 19690332, PMID 19369195, PMID 18088087, PMID 16554811, PMID 17192257, PMID 7515885, PMID 11784851

Protein: Mitogen-activated protein kinase kinase kinase kinase 2 (gene MAP4K2, UniProt Q12851, HMDBP01394, locus 11q13); also called B lymphocyte serine/threonine-protein kinase, GC kinase, Germinal center kinase, MAPK/ERK kinase kinase kinase 2, MEK kinase kinase 2, MEKKK 2, Rab8-interacting protein